TNNC1 (Homo sapiens): relations recorded in Comparative Toxicogenomics Database
Gene-to-gene relations here were derived automatically, often by joining two papers through a shared chemical. They need not mean that one gene acts on the other.

TNNC1 has its expression controlled by NOG [PMID 27188386]; TGFB1 [PMID 30165855].
TNNC1 has its state changed by ADRA1A [PMID 18212018, 20030735]; ADRA1B [PMID 18212018, 20030735]; ADRA1D [PMID 18212018, 20030735]; ADRA2A [PMID 18212018, 20030735]; ADRA2B [PMID 18212018, 20030735]; ADRA2C [PMID 18212018, 20030735]; AGT [PMID 18212018, 18331727]; AKT1 [PMID 16094411, 18212018]; ATP2B1 [PMID 1309948, 2457808, 2844759, 5961668, 6218823, 8107964 and 52 more]; ATP2B4 [PMID 1309948, 2457808, 2844759, 5961668, 6218823, 8107964 and 52 more]; BDKRB1 [PMID 18212018]; BDKRB2 [PMID 15363968, 17571167, 18054572, 18212018]; C5 [PMID 18212018, 19284563, 19346296]; CASR [PMID 17041782, 18212018, 19781536, 21562303]; CAV3 [PMID 18212018, 21294223]; CCL11 [PMID 10984371, 18212018]; CCL13 [PMID 10984371, 18212018]; CCL2 [PMID 10984371, 16771778, 18212018]; CCL5 [PMID 10984371, 18212018]; CCL7 [PMID 10984371, 18212018]; CCR10 [PMID 12055238, 18212018]; CCR4 [PMID 12055238, 18212018]; CCR8 [PMID 12055238, 18212018]; CCR9 [PMID 12055238, 18212018]; CD28 [PMID 14607919, 18212018].
TNNC1 has its state changed by CHRM1 [PMID 12456425, 18212018]; CHRNA7 [PMID 1309948, 2457808, 2844759, 5961668, 6218823, 8107964 and 53 more]; CHRNB2 [PMID 1309948, 2457808, 2844759, 5961668, 6218823, 8107964 and 52 more]; CXCL10 [PMID 18212018, 25833952]; CXCL12 [PMID 10984371, 11872090, 18212018]; CXCL2 [PMID 18212018, 25833952]; CXCL5 [PMID 18212018, 25833952]; CXCL8 [PMID 10984371, 11298490, 15748943, 18212018]; CXCL9 [PMID 12517959, 18212018, 25833952]; CXCR1 [PMID 11298490, 12055238, 18212018]; CXCR2 [PMID 11298490, 18212018, 25833952]; CXCR3 [PMID 12055238, 12517959, 18212018, 25833952]; CXCR4 [PMID 12055238, 18212018]; CXCR5 [PMID 12055238, 18212018]; CYP2E1 [PMID 18212018, 19028543]; CYSLTR1 [PMID 8014876, 9934474, 10391245, 10462554, 10509933, 11093801 and 6 more]; CYSLTR2 [PMID 11093801, 18212018]; EDN1 [PMID 18212018, 19429182]; EGF [PMID 11527950, 18212018]; F2 [PMID 2125206, 18212018, 22244921]; F2RL1 [PMID 16793902, 17571167, 18212018]; F2RL3 [PMID 16702038, 18212018]; GPBAR1 [PMID 18212018, 23022524]; HCAR3 [PMID 18212018, 19237584]; HRH1 [PMID 2419744, 11238657, 18212018, 19443731, 32061592].
TNNC1 has its state changed by HRH4 [PMID 11181941, 17507084, 18212018]; IFNG [PMID 18212018, 23747339, 26609140]; IL1B [PMID 18212018, 23747339]; ITPR1 [PMID 1693919, 10747208, 11413485, 12471263, 15545263, 16920709 and 8 more]; KCNN4 [PMID 14985237, 18212018]; KDR [PMID 18212018]; KNG1 [PMID 10535458, 15363968, 18054572, 18212018]; OR1D2 [PMID 18212018, 21454470]; P2RX3 [PMID 1309948, 2457808, 2844759, 5961668, 6218823, 8107964 and 52 more]; P2RX7 [PMID 1309948, 2457808, 2844759, 5961668, 6218823, 8107964 and 51 more]; P2RY1 [PMID 12694404, 18212018]; P2RY2 [PMID 18212018]; P2RY4 [PMID 12694404, 18212018]; PAFAH1B1 [PMID 15001556, 18212018]; PDGFB [PMID 18212018, 19576918]; PKD1 [PMID 15001556, 18212018]; PKD2 [PMID 15001556, 18212018]; PLA2G1B [PMID 15528384, 18212018]; PON2 [PMID 16141008, 18212018]; PRKCE [PMID 16793902, 18212018]; PRKD1 [PMID 15471852, 18212018]; PTGDR2 [PMID 16256979, 18212018]; PTGIR [PMID 18212018]; PTH [PMID 16094769, 18212018]; RYR1 [PMID 2298749, 2321095, 2536303, 7588753, 8809036, 9395096 and 15 more].
TNNC1 has its state changed by SCT [PMID 1220513, 18212018]; SPHK1 [PMID 18212018]; STIM1 [PMID 1309948, 2457808, 2844759, 5961668, 6218823, 8107964 and 52 more]; TGFA [PMID 9263032, 11527950, 18212018]; TGFB1 [PMID 15703175, 18212018]; TNF [PMID 18212018, 18704935, 23747339, 26609140]; TRPA1 [PMID 1309948, 2457808, 2844759, 5961668, 6218823, 8107964 and 54 more]; TRPC1 [PMID 1309948, 2457808, 2844759, 5961668, 6218823, 8107964 and 52 more]; TRPC6 [PMID 1309948, 2457808, 2844759, 5961668, 6218823, 8107964 and 54 more]; TRPM2 [PMID 1309948, 2457808, 2844759, 5961668, 6218823, 8107964 and 52 more]; TRPM7 [PMID 1309948, 2457808, 2844759, 5961668, 6218823, 8107964 and 52 more]; TRPV1 [PMID 1309948, 2457808, 2844759, 5961668, 6218823, 8107964 and 56 more]; TRPV2 [PMID 1309948, 2457808, 2844759, 5961668, 6218823, 8107964 and 51 more]; TRPV4 [PMID 1309948, 2457808, 2844759, 5961668, 6218823, 8107964 and 52 more]; TRPV5 [PMID 1309948, 2457808, 2844759, 5961668, 6218823, 8107964 and 52 more]; TRPV6 [PMID 1309948, 2457808, 2844759, 5961668, 6218823, 8107964 and 55 more]; VEGFA [PMID 14551041, 18212018, 30524369].
TNNC1 is affected by 17beta-estradiol [PMID 30165855]; 2,3,7,8-tetrachlorodibenzodioxine [PMID 11007951, 20106945, 21632981, 26238291, 26290441, 33387578]; CGP 52608 [PMID 28238834]; Ca ++; Lactic Acid [PMID 30851411]; Resveratrol [PMID 23557933]; aflatoxin B1 [PMID 27153756]; benzo[a]pyrene [PMID 20106945, 21632981, 22316170, 27901495, 32417428]; beta-naphthoflavone [PMID 19737606]; bisphenol A [PMID 37567409]; butanal [PMID 26079696]; cycloheximide [PMID 11007951]; dicrotophos [PMID 28302478]; disodium selenite [PMID 18175754]; dorsomorphin [PMID 27188386]; doxorubicin [PMID 29385562, 29803840]; entinostat [PMID 27188386]; ivermectin [PMID 32959892]; lithium chloride [PMID 23527032]; methylmercury chloride [PMID 34089799]; nickel atom [PMID 25583101]; poly(ethylene glycol) [PMID 24888373]; progesterone [PMID 21540246]; quercetin [PMID 19729006, 21632981]; silicon dioxide [PMID 25895662].
TNNC1 is affected by succimer [PMID 26378955]; sunitinib [PMID 31533062]; tert-butyl hydroperoxide [PMID 15336504]; triclosan [PMID 29596926, 30510588]; tris(2-butoxyethyl) phosphate [PMID 29024780]; urethane [PMID 28818685]; valproic acid [PMID 23179753]; vorinostat [PMID 27188386].
TNNC1 is in a complex with RORA.